Ddx39b (MGI:MGI:99240)
GO-CAM causal activity model. Organism: Mus musculus.

Other statements:
- Ddx39b (located in nuclear speck) [PMID 25145264]